Pathway figure: Deregulation of sphingolipid metabolism in Alzheimer's disease
Paper: Deregulation of sphingolipid metabolism in Alzheimer's disease. Xingxuan He, et al. Neurobiol Aging. ;31(3):398-408. PMC2829762, F7
Automatic matches of the figure's words to Homo sapiens gene names (unchecked): ADCY5, ADCY3, SMPD1, ADCY2, BACE1, SPHK1, ADCY10, ADCY9, ADCY6, ADCY4, ADCY8, ADCY1, ADCY7

Caption: Sphk, sphingosine kinase, S1PP, sphingosine-1-phosphate phosphatase, Lyase, sphingosine-1-phosphate lyase.
